Type: small molecule
Organism: Homo sapiens

Targets:
- [this small molecule] up-regulates the quantity of phosphatidylglycerol(1-) (small molecule) as its precursor. PMID 21641550

Regulator: 1-(3-sn-phosphatidyl)-sn-glycerol 3-phosphate(3-)
Identifier: CHEBI:60110